Pathway: UDP-N-acetyl-alpha-D-glucosamine biosynthesis
Organism: Staphylococcus aureus (strain COL)

Class: Nucleotide-sugar biosynthesis

Sub-pathway: N-acetyl-alpha-D-glucosamine 1-phosphate from alpha-D-glucosamine 6-phosphate (route II)
Step 2 of 2: Bifunctional protein GlmU, gene glmU (SACOL0543), UniProt Q5HIH6, EC 2.7.7.23, 2.3.1.157
  alpha-D-glucosamine 1-phosphate + acetyl-CoA = N-acetyl-alpha-D-glucosamine 1-phosphate + CoA + H(+) [RHEA:13725]
  N-acetyl-alpha-D-glucosamine 1-phosphate + UTP + H(+) = UDP-N-acetyl-alpha-D-glucosamine + diphosphate [RHEA:13509]
  Cofactors: Mg(2+)
  Location: Cytoplasm
  Evidence for the pathway: by sequence model

Sub-pathway: UDP-N-acetyl-alpha-D-glucosamine from N-acetyl-alpha-D-glucosamine 1-phosphate
Step 1 of 1: Bifunctional protein GlmU, gene glmU (SACOL0543), UniProt Q5HIH6, EC 2.7.7.23, 2.3.1.157
  alpha-D-glucosamine 1-phosphate + acetyl-CoA = N-acetyl-alpha-D-glucosamine 1-phosphate + CoA + H(+) [RHEA:13725]
  N-acetyl-alpha-D-glucosamine 1-phosphate + UTP + H(+) = UDP-N-acetyl-alpha-D-glucosamine + diphosphate [RHEA:13509]
  Cofactors: Mg(2+)
  Location: Cytoplasm
  Evidence for the pathway: by sequence model
